Causal activity model. Organism: Homo sapiens.

1. activity of CFAP61 [mutant phenotype: PMID 35387802]
   is causally upstream of or within step 2 (sperm flagellum assembly) [mutant phenotype: PMID 35387802]

2. sperm flagellum assembly
   is causally upstream of flagellated sperm motility [mutant phenotype: PMID 35387802]

3. activity of CFAP61 [mutant phenotype: PMID 35387802]
   is causally upstream of or within sperm mitochondrial sheath assembly [mutant phenotype: PMID 35387802]
Other statements:
- CFAP61 (located in axoneme (part of sperm flagellum)) [direct assay: PMID 35387802]

Gene products: CFAP61

Model: Biallelic CFAP61 variants cause male infertility in humans and mice with severe oligoasthenoteratozoospermia (human)